(Man)1 (Ser)1
KEGG glycan G12512

## Properties
- Mass: 162.1 (Ser)
- Composition: (Man)1 (Ser)1

## Cross-references
- CCSD
- :
- 3987
- 30819
- 30820
- 30821
- 37944
- 38202
- 43896
- 43943
- 45640
- 48471
- GlyTouCan:
- G61491DK
